Organism: Homo sapiens

Steps in order:

(1) Phosphorylation reaction
Equation: MEK => MEK_p {phosphorylated}
Takes place in: extrinsic component of cytoplasmic side of plasma membrane
Catalysed by: Raf_p {phosphorylated}
Where:
  MEK: family of Homo sapiens MAP2K2, MAP2K1; Caenorhabditis elegans mek-2; Drosophila melanogaster Dsor1
  MEK_p: family of Homo sapiens MAP2K2, MAP2K1; Caenorhabditis elegans mek-2; Drosophila melanogaster Dsor1
  Raf_p: family of Homo sapiens RAF1, BRAF, ARAF; Caenorhabditis elegans lin-45; Drosophila melanogaster Raf
Evidence (PubMed): 10341237, 11752597
Next: step 2

(2) Phosphorylation reaction
Equation: ERK => ERK_p {phosphorylated}
Takes place in: extrinsic component of cytoplasmic side of plasma membrane
Catalysed by: MEK_p {phosphorylated}
Where:
  ERK: family of Homo sapiens MAPK3, MAPK1; Caenorhabditis elegans mpk-1; Drosophila melanogaster rl
  ERK_p: family of Homo sapiens MAPK3, MAPK1; Caenorhabditis elegans mpk-1; Drosophila melanogaster rl
Evidence (PubMed): 10341237, 14734786

Participating genes (7): ARAF, BRAF, MAP2K1, MAP2K2, MAPK1, MAPK3, RAF1
Caenorhabditis elegans genes: lin-45, mek-2, mpk-1
Drosophila melanogaster genes: Dsor1, Raf, rl

These steps make up the pathway: ERK cascade ( GPCR signaling (G alpha q) )
INOH (Pathway Commons 12) IEV_0000115

Evidence (PubMed): 14734786